Pathway figure: Development and implementation of the SUM breast cancer cell line functional genomics knowledge base
Paper: Development and implementation of the SUM breast cancer cell line functional genomics knowledge base. Stephen P. Ethier, et al. NPJ Breast Cancer. 2020;6:30. PMC7374090, Fig. 4

Caption: Screen hit data mapped to the PI3′Kinase/AKT KEGG pathway for SUM-185 and SUM-229 cells showing the wide variation in essentialness for this pathway across these two cell lines. Screen hit data were mapped to the pathway using the KEGG Pathway Engine. The right panel shows the relative essentialness of this pathway for the SUM cell line panel. The values were derived using the KEGG Pathway Analysis tool.
